ITGB1BP2: innate immunity interactions
Curated in InnateDB. Organism: Homo sapiens.

HSP90AA1 physically interacts with ITGB1BP2 (physical interaction). surface plasmon resonance, fibroblast, kidney cell line, PMID 18474241
SUGT1 physically interacts with ITGB1BP2 (physical interaction). anti tag coimmunoprecipitation, fibroblast, kidney cell line, PMID 18474241